Pathway figure: Cardioprotective Role of Caveolae in Ischemia-Reperfusion Injury
Paper: Cardioprotective Role of Caveolae in Ischemia-Reperfusion Injury. Junhui Sun, et al. Transl Med (Sunnyvale). ;3(1):1000114. PMC4792115, Figure 1
Text mining of the figure suggests these Homo sapiens genes: NMUR1, PIK3CA, AKT1, AKT2, PIK3R3, MAPK1, MAPK3, PIK3R4, PIK3CG, PIK3CD, AKT3, PIK3R5, PIK3R6, PIK3CB

Caption: Caveloae could sense and respond to myocardial I/R stress via (1) activating various GPCR-coupled kinases signaling pathway; (2) changing activities of ionic or substrate channels/transporters (“O”); (3) activation and translocation of specific caveolae-associated signaling molecules (“N”) such as eNOS; (4) sensing mechanical stress and plasma membrane repair (“M”).
